Regulon: NarP regulon
Organism: Psychromonas sp. CNPT3
Source: RegPrecise 3
Regulator type: Transcription factor
Regulation mode: activator (repressor)
Size: 7 genes in 2 operons
Method: comparative genomics reconstruction; positions are relative to the first gene's start codon
Biological process: Nitrate and nitrite respiration
Effector: Nitrite; Nitrate
Regulator family: LuxR
Regulator locus tag: PCNPT3_07905
Regulog: NarP - Psychromonadaceae/Aeromonadales

Regulated operons:
- narQ-narP. Site: TACCACTAATGTAGCA at -122 (score 3.9). Genes: narQ (PCNPT3_07900): Nitrate/nitrite sensor protein (EC 2.7.3.-); narP (PCNPT3_07905): Nitrate/nitrite response regulator protein.
- napF-napD-napA-napB-napC. Site: TTACCCTAAAGAGGTA at -85 (score 4.1). Genes: napF (PCNPT3_07890): Periplasmic nitrate reductase, ferredoxin-type protein NapF; napD (PCNPT3_07885): Periplasmic nitrate reductase component NapD; napA (PCNPT3_07880): Periplasmic nitrate reductase precursor (EC 1.7.99.4); napB (PCNPT3_07875): Nitrate reductase cytochrome c550-type subunit; napC (PCNPT3_07870): Cytochrome c-type protein NapC.
